Organism: Homo sapiens

Complexes listed under this subunit:
1. [this subunit] x4 [PDB; PDB:4n1k, PDB:4n1j]

Subunit: NLRP14